Organism: Homo sapiens

Regulation collected from pathway and interaction resources:
1. ATM (Serine-protein kinase ATM) acts on [this gene product] [SPIKE; PMID 17525332]

Intercellular roles and location: intracellular

Target: PTPN20
Identifier: Q4JDL3
Protein name: Tyrosine-protein phosphatase non-receptor type 20